# Bryodulcosigenin
KEGG compound C08789

Properties:
Formula: C30H50O4
Exact mass: 474.3709
Mol weight: 474.71

Classification:
Phytochemical compounds > Terpenoids > Triterpenoids (C30) > Others

Cross-references:
CAS: 4965-97-3
PubChem: 10982
KNApSAcK: C00003678
NIKKAJI: J40.040H
